MNXR117970: reaction in the MetaNetX namespace

Reaction: CoA (MNXM727276) + a 3-oxoacid (MNXM729544) = a 2,3,4-saturated 3-oxoacyl-CoA (MNXM728002) + H2O (WATER)
Not balanced or not checked.
EC numbers: 3.1.2

The same reaction in each source database:
- MetaCyc RXN-13247: a 2,3,4-saturated 3-oxoacyl-CoA + H2O => a 3-oxoacid + H+ + coenzyme A
